Candidate Homo sapiens genes, from OCR of the figure and alias matching: SLC6A14, JAK2, STAT3, EGF, EGFR, VEGFA, SOCS3

Caption: Regulation of angiogenesis via the JAK2/STAT3 signaling pathway in CRC. In the JAK2/STAT3 signaling pathway, SLC6A14 and FLANC promote angiogenesis. SLC6A14 activates JAK2 through phosphorylation, after which STAT3 is activated by mutual phosphorylation, and STAT3 then enters the nucleus and activates the transcription of Bcl-2. FLANC enters the nucleus directly and activates the transcription of VEGFA. Factors inhibiting CRC angiogenesis via JAK2/STAT3 signaling include ISM1, NSC13626, Gracillin, and miR-216. ISM1 activates the transcription of Bcl-2 via the IL2/STAT5 signaling pathway and activates PL-1 via the IL6/JAK2/STAT3 signaling pathway. NSC13626 has a negative feedback mechanism with JAK2, and the downstream target of JAK2 is p-STAT3. Gracillin inhibits the transcription of Bcl-2 and VEGFA via the IL6/JAK2/STAT3 signaling pathway. MiR-216 inhibits angiogenesis by targeting HMGB1, which mediates the JAK2/STAT3 pathway. Aflibercept, convallatoxin, and ponatinib are antiangiogenic drugs in CRC. Aflibercept modulates inflammation-related angiogenesis via the IL-6/JAK2/STAT3 axis, ultimately regulating the transcription of VEGFA. CNT also shows efficacy in the inhibition of JAK2/STAT3 to inhibit the expression of Bcl-2 and VEGFA. Ponatinib inhibits JAK2/STAT3 activity driven by EGF/EGFR, IL-6/IL-6R, and IL-11/IL-11R, regulating the transcription of SOCS3.
Paper: Classical Angiogenic Signaling Pathways and Novel Anti-Angiogenic Strategies for Colorectal Cancer. Mengyuan Cao, et al. Curr Issues Mol Biol. 2022 Oct;44(10):4447-4471. PMC9601273, F3
Pathway figure: Classical Angiogenic Signaling Pathways and Novel Anti-Angiogenic Strategies for Colorectal Cancer
